Complement-targeted therapeutics in periodontitis
Complement-targeted therapeutics in periodontitis. George Hajishengallis, et al. Adv Exp Med Biol. ;735:197-206. PMC3466049, F1

P. gingivalis has surface structures that interact with Toll-like receptor (TLR)-2 (specifically with the CD14–TLR2–TLR1 signaling complex) and with TLR4. The activation of TLR4, however, is blocked by the bacterium’s atypical lipopolysaccharide which acts as an antagonist; therefore, TLR4 is unlikely to induce protective responses. The TLR2 response is proactively modified through crosstalk with other receptors that are under P. gingivalis control. P. gingivalis regulates C5a receptor (C5aR) by virtue of Arg-specific cysteine proteinases, which attack C5 and release biologically active C5a. C5a stimulates intracellular Ca2+signaling which synergistically enhances the otherwise weak cAMP responses induced by TLR2 activation alone. Maximal cAMP induction requires the participation of CXC-chemokine receptor 4 (CXCR4), which is activated directly by the bacterium’s fimbriae. The resulting activation of the cAMP-dependent protein kinase A (PKA) inactivates glycogen synthase kinase-3β (GSK3β) and inhibits the inducible nitric oxide synthase (iNOS)-dependent killing of the pathogen in macrophages. An additional pathway induced downstream of TLR2 is an inside-out signaling pathway, mediated by RAC1, phosphatidylinositol-3 kinase (PI3K) and cytohesin 1 (CYT1), which transactivates complement receptor-3 (CR3). Activated CR3 binds P. gingivalis and induces extracellular signal-regulated kinase-1/ERK2 signaling, which in turn selectively downregulates IL-12 p35 and p40 mRNA expression through suppression of interferon regulatory factor 1 (IRF1). Inhibition of bioactive IL-12, and secondarily IFNγ, leads to impaired immune clearance of P. gingivalis.From Hajishengallis and Lambris, 2011, Nature Reviews Immunology, 11, 187–200 (used by permission).

Candidate Homo sapiens genes, from OCR of the figure and alias matching: C5, CD14, CXCR4, TLR4, RAC1, TLR1, TLR2, IRF1, GSK3B, IFNG
